References for The C4-Dicarboxylate Uptake (Dcu) Family (TC 2.A.13)
============================================================

Bauer, J., M.J. Fritsch, T. Palmer, and G. Unden. (2011). Topology and accessibility of the transmembrane helices and the sensory site in the bifunctional transporter DcuB of Escherichia coli. Biochemistry 50: 5925-5938.
Chen, J., X. Zhu, Z. Tan, H. Xu, J. Tang, D. Xiao, and X. Zhang. (2014). Activating C4-dicarboxylate transporters DcuB and DcuC for improving succinate production. Appl. Microbiol. Biotechnol. 98: 2197-2205.
Engel, P., R. Krämer, and G. Unden. (1994). Transport of C4-dicarboxylates by anaerobically grown Escherichia coli: energetics and mechanism of exchange, uptake and efflux. Eur. J. Biochem. 222: 605-614.
Golby, P., D.J. Kelly, J.R. Guest, and S.C. Andrews. (1998). Topological analysis of DcuA, an anaerobic C4-dicarboxylate transporter of Escherichia coli. J. Bacteriol. 180: 4821-4827.
Kim, O.B., S. Lux, and G. Unden. (2007). Anaerobic growth of Escherichia coli on D-tartrate depends on the fumarate carrier DcuB and fumarase, rather than the L-tartrate carrier TtdT and L-tartrate dehydratase. Arch. Microbiol. 188: 583-589.
Kleefeld, A., B. Ackermann, J. Bauer, J. Krämer, and G. Unden. (2009). The fumarate/succinate antiporter DcuB of Escherichia coli is a bifunctional protein with sites for regulation of DcuS-dependent gene expression. J. Biol. Chem. 284: 265-275.
Saier, M.H., Jr., B.H. Eng, S. Fard, J. Garg, D.A. Haggerty, W.J. Hutchinson, D.L. Jack, E.C. Lai, H.J. Liu, D.P. Nusinew, A.M. Omar, S.S. Pao, I.T. Paulsen, J.A. Quan, M. Sliwinski, T.-T. Tseng, S. Wachi, and G.B. Young. (1999). Phylogenetic characterization of novel transport protein families revealed by genome analyses. Biochim. Biophys. Acta 1422: 1-56.
Six, S., S.C. Andrews, G. Unden, and J.R. Guest. (1994). Escherichia coli possesses two homologous anaerobic C4-dicarboxylate membrane transporters (DcuA and DcuB) distinct from the aerobic dicarboxylate transport system (Dct). J. Bacteriol. 176: 6470-6478.
Stopp, M., C. Schubert, and G. Unden. (2021). Conversion of the Sensor Kinase DcuS to the Fumarate Sensitive State by Interaction of the Bifunctional Transporter DctA at the TM2/PAS-Linker Region. Microorganisms 9:.
Unden, G. and J. Bongaerts. (1997). Alternative respiratory pathways of Escherichia coli: energetics and transcriptional regulation in response to electron acceptors. Biochim. Biophys. Acta 1320: 217-234.
Unden, G., S. Wörner, and C. Monzel. (2016). Cooperation of Secondary Transporters and Sensor Kinases in Transmembrane Signalling: The DctA/DcuS and DcuB/DcuS Sensor Complexes of Escherichia coli. Adv Microb Physiol 68: 139-167.
Wörner, S., K. Surmann, A. Ebert-Jung, U. Völker, E. Hammer, and G. Unden. (2018). Cellular Concentrations of the Transporters DctA and DcuB and the Sensor DcuS of Escherichia coli and the Contributions of Free and Complexed DcuS to Transcriptional Regulation by DcuR. J. Bacteriol. 200:.
Wösten, M.M., C.H. van de Lest, L. van Dijk, and J.P. van Putten. (2017). Function and Regulation of the C4-Dicarboxylate Transporters in Campylobacter jejuni. Front Microbiol 8: 174.
Zaharik M.L., S.S. Lamb, K.E. Baker, N.J. Krogan, J. Neuhard, R.A. Kelln. (2007). Mutations in yhiT enable utilization of exogenous pyrimidine intermediates in Salmonella enterica serovar Typhimurium. Microbiology.153: 2472-2482.
Zientz, E., S. Six, and G. Unden. (1996). Identification of a third secondary carrier (DcuC) for anaerobic C4-dicarboxylate transport in Escherichia coli: roles of the three Dcu carriers in uptake and exchange. J. Bacteriol. 178: 7241-7247.